yufengningxin
Mus musculus, Comparative Toxicogenomics Database, MeSH C511199

Interactions in context:
- yufengningxin inhibits the reaction [lipopolysaccharide, Escherichia coli O111 B4 results in increased expression of and affects the localization of RELA protein] (PMID 36924863)

Effects on cell and tissue processes:
- yufengningxin inhibits the reaction [lipopolysaccharide, Escherichia coli O111 B4 results in decreased cellular metabolic process], in Microglia, Cell Line, Transformed (PMID 36924863)
